Pathway figure: N,N-dimethylacetamide targets neuroinflammation in Alzheimer’s disease in in-vitro and ex-vivo models
Paper: N,N-dimethylacetamide targets neuroinflammation in Alzheimer’s disease in in-vitro and ex-vivo models. Zeng-Hui Wei, et al. Sci Rep. 2023;13:7077. PMC10151369, F13
Possible Homo sapiens genes, matched automatically to the figure's text: DMAP1, NFKBIA, RELA, SYT1, GORASP1, WNK1, CD40, ARHGEF7, ASCC1, H3P40, HLA-DMA, APP, BACE1

Caption: The proposed mechanism of action of DMA in neuroinflammation and AD. Stimulated pattern recognition receptors in microglia activate the NF-κB pathway, leading to degradation of IκBα and translocation of NF-κB p65 into the nucleus to trigger inflammatory responses and upregulation of Aβ. Increased levels of Aβ exacerbate NF- κB pathway activation and inflammation, producing a feed-forward loop. DMA suppresses IκBα degradation and NF-κB p65 nuclear translocation, which attenuates neuroinflammation.
